Type: synthetic organic

Targets:
- 5-HT1A receptor [HTR1A] (agonist, partial agonist; pIC50 6.8-8.0; human; PMID 9048968)
- α1A-adrenoceptor [ADRA1A] (antagonist; pKi 6.6-7.0; human; PMID 11459121, 11354357, 32608144)
- α1A-adrenoceptor [Adra1a] (antagonist; pKi 7.0; rat; PMID 11354357)
- α1B-adrenoceptor [ADRA1B] (antagonist; pKi 6.2-7.5; human; PMID 11459121, 11354357, 32608144)
- α1D-adrenoceptor [Adra1d] (antagonist; pKi 9.0; rat; PMID 11354357)
- α1D-adrenoceptor [ADRA1D] (antagonist, selective; pKi 8.6-9.1; human; PMID 11459121, 11354357, 32608144)

Ligand: BMY-7378